GMP biosynthesis in Bacillus velezensis (strain DSM 23117 / BGSC 10A6 / LMG 26770 / FZB42) (Bacillus amyloliquefaciens subsp. plantarum)

Class: Purine metabolism

Sub-pathway: GMP from XMP (L-Gln route)
Step 1 of 1: GMP synthase [glutamine-hydrolyzing], gene guaA (RBAM_006760), UniProt A7Z235, EC 6.3.5.2
  XMP + L-glutamine + ATP + H2O = GMP + L-glutamate + AMP + diphosphate + 2 H(+) [RHEA:11680]
  Evidence for the pathway: by sequence model
